Curated chemical-gene interactions, Comparative Toxicogenomics Database
Organism: Meleagris gallopavo

The compound binds to protein:
- TF (PMID 16631400)

Compound: Iron (MeSH D007501)
